RNF19A (ring finger protein 19A, RBR E3 ubiquitin protein ligase)
Homo sapiens, UbiBrowser, known E3 ligase substrates

E3 family: RING

Substrates (6):
- CASR (calcium sensing receptor): Ubiquitinated by RNF19A; which induces proteasomal degradation
- SNCAIP (synuclein alpha interacting protein): Parkin is a multidomain E3 ligase that contains an N-terminal ubiquitin-like domain that interacts with, and effects the ubiquitination of, substrates such as cyclin E, p38 and synphilin; PMID 18004887
- RNF19A (ring finger protein 19A, RBR E3 ubiquitin protein ligase): PMID 11237715
- TRAF6 (TNF receptor associated factor 6): NLRP11 attenuates Toll-like receptor signalling by targeting TRAF6 for degradation via the ubiquitin ligase RNF19A; PMID 29215004
- TP53 (tumor protein p53): RNF19A interacted with p53, shortened p53 half-life and mediated p53 ubiquitin-degradation; PMID 34184814
- SOD1 (superoxide dismutase 1): Unlike wild-type protein, the pathogenics variants ALS1 Arg-38, Arg-47, Arg-86 and Ala-94 are polyubiquitinated by RNF19A; which leads to their proteasomal degradation
